Organism: Homo sapiens
Source: kinase.com, family

Members (6):
1. ATM, ATR, MTOR, PRKDC, SMG1, TRRAP

Category: PIKK